eriodictyol
organism not stated, Comparative Toxicogenomics Database, MeSH C007619

Eriodictyol results in decreased activity of protein:
- AKR1C1, AKR1C3 (PMID 37666442)
- TRPM3 (PMID 25361167)

Effects on cell and tissue processes:
- eriodictyol results in increased antioxidant activity (PMID 18343907)
